MNXR193165: reaction in the MetaNetX namespace

Reaction: 1,17beta-dihydroxyandrostan-3-one + Acceptor = 17beta-hydroxyandrostan-1,3-dione + a reduced two electron carrier
Not balanced or not checked.
Compounds:
- 1,17beta-dihydroxyandrostan-3-one (MNXM149893; chebi:157753), C19H30O3, charge 0, SMILES C[C@]12CC[C@H]3[C@@H](CC[C@H]4CC(=O)CC(O)[C@@]43C)[C@@H]1CC[C@@H]2O
- Acceptor (MNXM8975; keggC:C00028)
- 17beta-hydroxyandrostan-1,3-dione (MNXM150259; chebi:157749), C19H28O3, charge 0, SMILES C[C@]12CC[C@H]3[C@@H](CC[C@H]4CC(=O)CC(=O)[C@@]43C)[C@@H]1CC[C@@H]2O
- a reduced two electron carrier (MNXM36; metacycM:Donor-H2), H4*, charge 0, SMILES [H][*]([H])([H])[H]

The same reaction in each source database:
- MetaCyc RXN-21487: 1,17-dihydroxyandrostan-3-one + an oxidized electron carrier => 17-hydroxyandrostan-1,3-dione + a reduced two electron carrier
